CP 94253
organism not stated, Comparative Toxicogenomics Database, MeSH C097067

Interactions in context:
- CP 94253 binds to and results in increased activity of 5-HT1B protein (PMID 19211971)
- CP 94253 binds to and results in increased activity of HTR1B protein (PMID 11396515, 17452372, 18952677)
